CTNND2 (catenin delta 2)
Homo sapiens, PhosphoSitePlus regulatory sites

Protein type: Actin-binding; Motility/polarity/chemotaxis
UniProt: Q9UQB3

Modified sites with a known effect (1):
- T457 phosphorylation: TGTYRTStAPSSPGV | function: phosphorylation | process: cell motility, induced; cell growth, induced; signaling pathway regulation | note: induces phosphorylation of p21, regulates AKT/d-catenin/p21 signalling | PMID 34069970
